Relations of Homo sapiens BEND7 in Comparative Toxicogenomics Database, through Pathway Commons
This database curates links between chemicals and genes. Its gene-to-gene pairs are inferred by rule, often only because both genes are linked to the same chemical, so the cited papers may not show a direct effect.

BEND7 has its expression controlled by NOG [PMID 27188386].
BEND7 is affected by 2,3,7,8-tetrachlorodibenzodioxine [PMID 27913140]; FR900359 [PMID 37730182]; Silver [PMID 26014281]; all-trans-retinoic acid [PMID 23724009]; aristolochic acid A [PMID 33212167]; benzo[a]pyrene [PMID 27901495]; bisphenol A [PMID 31601247]; butanal [PMID 26079696]; copper(II) sulfate [PMID 19549813]; cyclosporin A [PMID 20106945]; deoxynivalenol [PMID 31863870]; dorsomorphin [PMID 27188386]; doxorubicin [PMID 29803840]; fonofos [PMID 22847954]; leflunomide [PMID 28988120]; nickel atom [PMID 24768652, 25583101]; paracetamol [PMID 29067470, 33387578]; parathion [PMID 22847954]; silicon dioxide [PMID 34973136]; sodium arsenite [PMID 34032870]; terbufos [PMID 22847954]; trichostatin A [PMID 24935251, 26272509, 27188386]; valproic acid [PMID 24935251, 26272509, 27188386, 29154799].